Kinetic measurements of one enzymatic reaction
Acinetobacter calcoaceticus: muconate cycloisomerase (EC 5.5.1.1).
  - forward direction; pH 7.5, 25 °C; Km(3-Fluoro-cis,cis-muconate) 0.0001 ± 1e-05 M, kcat/Km(3-Fluoro-cis,cis-muconate) 4e+05 M^-1 s^-1, kcat 43.33 ± 3.333 s^-1
Pseudomonas putida: muconate cycloisomerase (EC 5.5.1.1).
  - forward direction; recombinant; pH 7.5, 25 °C; kcat 148.3 ± 16.67 s^-1, Km(3-Fluoro-cis,cis-muconate) 9.7e-05 ± 2.1e-05 M, kcat/Km(3-Fluoro-cis,cis-muconate) 1.533e+06 M^-1 s^-1

Reaction: 3-Fluoro-cis,cis-muconate <-> CO2 + Protoanemonin + HF (SABIO-RK)
MetaNetX Reaction: MNXR129690